Curated chemical-gene interactions, Comparative Toxicogenomics Database
Organism: Mus musculus

The compound results in decreased expression of protein:
- Flt4 (PMID 25157650)

The compound results in increased expression of protein:
- Ifng (PMID 25157650)

Interactions in context:
- [the compound co-treated with Cisplatin] results in increased phosphorylation of AKT1 protein (PMID 34658261)
- the compound inhibits the reaction [VEGFC protein results in increased phosphorylation of AKT1 protein] (PMID 25314967)
- the compound promotes the reaction [Cisplatin results in increased cleavage of CASP3 protein] (PMID 34658261)
- [the compound co-treated with Cisplatin] results in increased expression of CCL2 mRNA (PMID 34658261)
- [the compound co-treated with Cisplatin] results in increased expression of CSF1 mRNA (PMID 34658261)
- [the compound co-treated with Cisplatin] results in increased expression of FLT4 protein (PMID 34658261)
- the compound inhibits the reaction [VEGFC protein results in increased phosphorylation of FLT4 protein] (PMID 25314967)
- [the compound co-treated with Cisplatin] results in increased expression of HAVCR1 protein (PMID 34658261)
- [the compound co-treated with Cisplatin] results in increased expression of HMOX1 mRNA (PMID 34658261)
- [the compound co-treated with Cisplatin] results in increased expression of HMOX1 protein (PMID 34658261)
- [the compound co-treated with Cisplatin] results in increased expression of IL6 mRNA (PMID 34658261)
- [the compound co-treated with Cisplatin] results in increased expression of IL6 protein (PMID 34658261)
- [the compound co-treated with Cisplatin] results in increased phosphorylation of MAPK8 protein (PMID 34658261)
- [the compound co-treated with Cisplatin] results in increased expression of PDPN protein (PMID 34658261)
- [the compound co-treated with Cisplatin] results in decreased expression of PROX1 protein (PMID 34658261)
- [the compound co-treated with Cisplatin] results in increased phosphorylation of RELA protein (PMID 34658261)
- [the compound co-treated with Cisplatin] results in increased expression of TNF mRNA (PMID 34658261)

Effects on cell and tissue processes:
- [the compound co-treated with Cisplatin] results in increased apoptotic process, in Kidney Cortex (PMID 34658261)
- [the compound co-treated with Cisplatin] results in increased apoptotic process, in Kidney Medulla (PMID 34658261)
- the compound inhibits the reaction [FLT4 protein affects the reaction [VEGFC protein results in increased cell population proliferation]], in Spermatogonia, Cell Line, Transformed (PMID 29169284)
- the compound results in decreased cell population proliferation, in Spermatogonia, Cell Line, Transformed (PMID 29169284)
- the compound promotes the reaction [[Cisplatin affects creatinine metabolic process] which results in increased abundance of Creatinine], in Serum (PMID 34658261)
- [the compound co-treated with Cisplatin] results in increased lymphangiogenesis, in Kidney (PMID 34658261)
- the compound results in decreased lymphangiogenesis, in Lung (PMID 27507214)
- the compound results in increased natural killer cell activation, in Spleen, Leukocytes (PMID 25157650)
- the compound promotes the reaction [Cisplatin affects regulation of glomerular filtration], in Kidney (PMID 34658261)

Compound: 3-(4-dimethylamino-naphthalen-1-ylmethylene)-1,3-dihydro-indol-2-one (MeSH C441602)
